iJB785: Inositol phosphate metabolism
Organism: Synechococcus elongatus PCC 7942
1 reaction and 1 gene.

reaction | equation | compartment | EC | gene rule | PMID
1D-myo-Inositol 3-phosphate phosphohydrolase | H2O + 1D-myo-Inositol 3-phosphate -> Myo-Inositol + Phosphate | cytosol | 3.1.3.25 | SYNPCC7942_RS13150 | -